Organism: Escherichia coli K-12 MG1655
EC: 6.1.1.10
Location: Cytoplasm
General function: Involved in nucleotide binding
Specific function: Is required not only for elongation of protein synthesis but also for the initiation of all mRNA translation through initiator tRNA(fMet) aminoacylation

## Reactions
Adenosine triphosphate + L-Methionine + tRNA(Met) <=> Adenosine monophosphate + Pyrophosphate + L-Methionyl-tRNA
L-Methionine + Adenosine triphosphate + Hydrogen ion + tRNA(Met) => Adenosine monophosphate + Pyrophosphate + L-methionyl-tRNA(Met)
Adenosine triphosphate + L-Methionine + tRNA(Met) => Adenosine monophosphate + L-Methionyl-tRNA (Met) + Pyrophosphate
Adenosine triphosphate + L-Methionine + tRNA(Met) => Adenosine monophosphate + Pyrophosphate + L-methionyl-tRNA(Met)

## Metabolites
Adenosine monophosphate; Adenosine triphosphate; Hydrogen ion; L-Methionine; Pyrophosphate

## Gene Ontology
Component: cell part; cytoplasm; intracellular part
Function: adenyl nucleotide binding; adenyl ribonucleotide binding; aminoacyl-tRNA ligase activity; ATP binding; binding; catalytic activity; ligase activity; ligase activity, forming aminoacyl-tRNA and related compounds; ligase activity, forming carbon-oxygen bonds; methionine-tRNA ligase activity; nucleic acid binding; nucleoside binding; nucleotide binding; purine nucleoside binding; RNA binding; tRNA binding
Process: biosynthetic process; cellular macromolecule biosynthetic process; cellular macromolecule metabolic process; macromolecule biosynthetic process; macromolecule metabolic process; metabolic process; methionyl-tRNA aminoacylation; ncRNA metabolic process; RNA metabolic process; translation; tRNA aminoacylation; tRNA aminoacylation for protein translation; tRNA metabolic process

## References
PMID 6756915, PMID 9278503, PMID 2254937, PMID 6094501, PMID 2259334, PMID 8515466, PMID 1959615, PMID 8515465, PMID 16738553, PMID 1702021, PMID 10600385, PMID 2126467, PMID 11243794, PMID 7042987

Protein: Methionyl-tRNA synthetase (metG, b2114, UniProt P00959); also called Methionine--tRNA ligase, MetRS